ureR regulon
Corynebacterium glutamicum ATCC 13032, Abasy Atlas

Regulator gene: cg0112

Repressed targets (7):
- ureB (cg0114), urease subunit beta: weak evidence
- ureC (cg0115), urease subunit alpha: weak evidence
- ureA (cg0113), urease subunit gamma: weak evidence
- ureF (cg0117), urease accessory protein: weak evidence
- ureG (cg0118), urease accessory protein: weak evidence
- ureE (cg0116), urease accessory protein UreE: weak evidence
- ureD1 (cg0119), urease accessory protein: weak evidence
